microRNA: hsa-miR-4524b-5p
Species: Homo sapiens
Database: miRTarBase
Content: experimentally tested microRNA to target interactions; genes are those of the organism named

Repressed targets with strong evidence (1):
- ALDH1A3 (aldehyde dehydrogenase 1 family member A3): Luciferase reporter assay (site GUUGAGGUUACCUUUGCUGCUAA); PMID 37551838

Weak evidence from HITS-CLIP, PMID 19536157 (1):
UTP15

Weak evidence from HITS-CLIP, PMID 22927820 (1):
CASK

Weak evidence from HITS-CLIP, PMID 23313552 (8):
- CHEK1 (checkpoint kinase 1)
- OCRL (OCRL inositol polyphosphate-5-phosphatase)
- SLCO3A1 (solute carrier organic anion transporter family member 3A1)
- PPP1R11 (protein phosphatase 1 regulatory inhibitor subunit 11)
- SLC30A6 (solute carrier family 30 member 6)
- SLC16A9 (solute carrier family 16 member 9)
- HNRNPA1L2 (heterogeneous nuclear ribonucleoprotein A1 like 2)
- HNRNPA1 (heterogeneous nuclear ribonucleoprotein A1)

Weak evidence from HITS-CLIP, PMID 23706177 (3):
DCAF17, RS1, GLP2R

Weak evidence from HITS-CLIP, PMID 23824327 (7):
ASAH2 ASAH2B ATXN2 CUL3 MMAB TRAK1 ZC3H14

Weak evidence from HITS-CLIP, PMID 27418678 (1):
- HMGN3 (high mobility group nucleosomal binding domain 3)

Weak evidence from PAR-CLIP, HITS-CLIP, PMID 21572407 (3):
KPNA3, RNF149, UBR3

Weak evidence from PAR-CLIP, PMID 20371350 (22):
CAPZA2 LANCL1 RIF1 TRMT9B KIF5B SETD1B XKR7 MTMR3 RAPH1 SKI FOXK1 CBX2 TEF N4BP1 SLC25A12 PPM1A RAB3IP SCAMP4 DLGAP3 WNK3 CCNT1 MAP3K7

Weak evidence from PAR-CLIP, PMID 21572407 (57):
- GPR27 (G protein-coupled receptor 27)
- SZRD1 (SUZ RNA binding domain containing 1)
- CYP26B1 (cytochrome P450 family 26 subfamily B member 1)
- PLEKHA1 (pleckstrin homology domain containing A1)
- ZBTB44 (zinc finger and BTB domain containing 44)
- CDK17 (cyclin dependent kinase 17)
- EXT1 (exostosin glycosyltransferase 1)
- OSCAR (osteoclast associated Ig-like receptor)
- CNKSR3 (CNKSR family member 3)
- CRK (CRK proto-oncogene, adaptor protein)
- HCFC2 (host cell factor C2)
- ASH1L (ASH1 like histone lysine methyltransferase)
- PTPRD (protein tyrosine phosphatase receptor type D)
- UGT2B4 (UDP glucuronosyltransferase family 2 member B4)
- GNAT1 (G protein subunit alpha transducin 1)
- RTN4 (reticulon 4)
- CTDSPL (CTD small phosphatase like)
- GSG1 (germ cell associated 1)
- YRDC (yrdC N6-threonylcarbamoyltransferase domain containing)
- WEE1 (WEE1 G2 checkpoint kinase)
- RALGAPB (Ral GTPase activating protein non-catalytic subunit beta)
- USP48 (ubiquitin specific peptidase 48)
- PISD (phosphatidylserine decarboxylase)
- SALL1 (spalt like transcription factor 1)
- CCNE1 (cyclin E1)
- WIPI2 (WD repeat domain, phosphoinositide interacting 2)
- CBX4 (chromobox 4)
- ATP5MC3 (ATP synthase membrane subunit c locus 3)
- LURAP1L (leucine rich adaptor protein 1 like)
- BTN3A3 (butyrophilin subfamily 3 member A3)
- CACUL1 (CDK2 associated cullin domain 1)
- PRSS21 (serine protease 21)
- FAM229B (family with sequence similarity 229 member B)
- DNAJC10 (DnaJ heat shock protein family (Hsp40) member C10)
- CNNM2 (cyclin and CBS domain divalent metal cation transport mediator 2)
- RSL24D1 (ribosomal L24 domain containing 1)
- CD2AP (CD2 associated protein)
- CCND2 (cyclin D2)
- TAOK1 (TAO kinase 1)
- PRDM4 (PR/SET domain 4)
- COX6B1 (cytochrome c oxidase subunit 6B1)
- ZNF449 (zinc finger protein 449)
- CANX (calnexin)
- DMTF1 (cyclin D binding myb like transcription factor 1)
- CA8 (carbonic anhydrase 8 (inactive))
- KANK1 (KN motif and ankyrin repeat domains 1)
- RECK (reversion inducing cysteine rich protein with kazal motifs)
- CDC42SE2 (CDC42 small effector 2)
- MAP4K2 (mitogen-activated protein kinase kinase kinase kinase 2)
- CCDC83 (coiled-coil domain containing 83)
- ACTR2 (actin related protein 2)
- SOCS5 (suppressor of cytokine signaling 5)
- PNRC2 (proline rich nuclear receptor coactivator 2)
- DECR1 (2,4-dienoyl-CoA reductase 1)
- ZNF704 (zinc finger protein 704)
- CREBL2 (cAMP responsive element binding protein like 2)
- PPP2R5C (protein phosphatase 2 regulatory subunit B'gamma)

Weak evidence from PAR-CLIP, PMID 22012620 (3):
TMEM44 EFNB2 SNTB2

Weak evidence from PAR-CLIP, PMID 22100165 (3):
ASCC1, TLL1, ZNRF3

Weak evidence from PAR-CLIP, PMID 23446348 (29):
- C1orf21 (chromosome 1 open reading frame 21)
- ZNF507 (zinc finger protein 507)
- SPRED1 (sprouty related EVH1 domain containing 1)
- ZFHX4 (zinc finger homeobox 4)
- SESTD1 (SEC14 and spectrin domain containing 1)
- TMEM245 (transmembrane protein 245)
- PLAG1 (PLAG1 zinc finger)
- ARPP19 (cAMP regulated phosphoprotein 19)
- NNT (nicotinamide nucleotide transhydrogenase)
- DYNLL2 (dynein light chain LC8-type 2)
- PI4K2B (phosphatidylinositol 4-kinase type 2 beta)
- CCNE2 (cyclin E2)
- FGF2 (fibroblast growth factor 2)
- PHKA1 (phosphorylase kinase regulatory subunit alpha 1)
- SBNO1 (strawberry notch homolog 1)
- KIF23 (kinesin family member 23)
- ZNF691 (zinc finger protein 691)
- YTHDC1 (YTH N6-methyladenosine RNA binding protein C1)
- TMEM100 (transmembrane protein 100)
- MYO5A (myosin VA)
- PSAT1 (phosphoserine aminotransferase 1)
- PIK3R1 (phosphoinositide-3-kinase regulatory subunit 1)
- ZNF620 (zinc finger protein 620)
- TRIM35 (tripartite motif containing 35)
- NUFIP2 (nuclear FMR1 interacting protein 2)
- GAS2L3 (growth arrest specific 2 like 3)
- ZNRF2 (zinc and ring finger 2)
- NUP50 (nucleoporin 50)
- SLC2A3 (solute carrier family 2 member 3)

Weak evidence from PAR-CLIP, PMID 23592263 (20):
CDC25A BZW1 SFT2D2 VEGFA ZNF367 ACTR3B AKT3 PRKAR2A SEC24A CREBRF ATAD5 NAPG REL PNPLA6 NR6A1 CHAC1 ZC3H10 TFAP2A MAPK8 TSC22D2

Weak evidence from PAR-CLIP, PMID 24398324 (21):
- HSPE1-MOB4 (HSPE1-MOB4 readthrough)
- L2HGDH (L-2-hydroxyglutarate dehydrogenase)
- CDCA4 (cell division cycle associated 4)
- MOB4 (MOB family member 4, phocein)
- USP53 (ubiquitin specific peptidase 53)
- ZNF622 (zinc finger protein 622)
- DCTN5 (dynactin subunit 5)
- ZMAT3 (zinc finger matrin-type 3)
- PARD6B (par-6 family cell polarity regulator beta)
- CCND1 (cyclin D1)
- UBN2 (ubinuclein 2)
- SNRPB2 (small nuclear ribonucleoprotein polypeptide B2)
- SRPRA (SRP receptor subunit alpha)
- ODF2L (outer dense fiber of sperm tails 2 like)
- SMAD7 (SMAD family member 7)
- SREK1 (splicing regulatory glutamic acid and lysine rich protein 1)
- ORC4 (origin recognition complex subunit 4)
- C3orf38 (chromosome 3 open reading frame 38)
- CDC37L1 (cell division cycle 37 like 1, HSP90 cochaperone)
- TLK1 (tousled like kinase 1)
- DDX3X (DEAD-box helicase 3 X-linked)

Weak evidence from PAR-CLIP, PMID 26701625 (7):
- BCL2L12 (BCL2 like 12)
- EREG (epiregulin)
- HSPA8 (heat shock protein family A (Hsp70) member 8)
- FBXL18 (F-box and leucine rich repeat protein 18)
- AP2B1 (adaptor related protein complex 2 subunit beta 1)
- ZNF436 (zinc finger protein 436)
- SEC61A1 (SEC61 translocon subunit alpha 1)

Weak evidence from PAR-CLIP, PMID 27292025 (3):
- KLHDC7A (kelch domain containing 7A)
- RFK (riboflavin kinase)
- VOPP1 (VOPP1 WW domain binding protein)
